Reaction: ATP + 2',2'-Difluorodeoxycytidine monophosphate <-> ADP + 2',2'-Difluorodeoxycytidine diphosphate (SABIO-RK)

Homo sapiens: UMP/CMP kinase (EC 2.7.4.14), CMPK1 (P30085). Source: Phosphorylation of deoxycytidine analog monophosphates by UMP-CMP kinase: molecular characterization of the human enzyme (PMID 10462544).
  - ATP + 2',2'-Difluorodeoxycytidine monophosphate => ADP + 2',2'-Difluorodeoxycytidine diphosphate; activated by 1,4-Dithiothreitol; rate law Michaelis-Menten; recombinant; pH 7, 37 °C; Km(2',2'-Difluorodeoxycytidine monophosphate) 0.00045 M, Vmax/Km(2',2'-Difluorodeoxycytidine monophosphate) 0.1333 l g^-1 s^-1, Vmax 6e-05 mol s^-1 g^-1, concentration(ATP) 0.001 M, concentration(2',2'-Difluorodeoxycytidine monophosphate) 8e-06 to 0.01 M, concentration(1,4-Dithiothreitol) 0.01 M